Relations of Homo sapiens SLC35F5 in Comparative Toxicogenomics Database, through Pathway Commons

SLC35F5 is affected by (-)-epigallocatechin 3-gallate [PMID 22079256]; 1,1,1-Trichloro-2-(o-chlorophenyl)-2-(p-chlorophenyl)ethane [PMID 18204070]; Lactic Acid [PMID 30851411]; Resveratrol [PMID 23557933]; acrolein [PMID 32699268]; aflatoxin B1 [PMID 27153756]; alpha-pinene [PMID 32699268]; aristolochic acid A [PMID 33212167]; benzo[a]pyrene diol epoxide I [PMID 19150397]; butanal [PMID 26079696]; cadmium atom [PMID 35301059]; cyclosporin A [PMID 27989131]; formaldehyde [PMID 23649840]; methyl methanesulfonate [PMID 23649840]; ozone [PMID 32699268]; paracetamol [PMID 21420995]; potassium chromate [PMID 22079256]; quercetin [PMID 21632981]; temozolomide [PMID 31758290]; urethane [PMID 28818685]; valproic acid [PMID 25979313, 28001369, 29154799]; volatile organic compound [PMID 32699268].